Automatic matches of the figure's words to Homo sapiens gene names (unchecked): LAP, SMAD6, SMAD7, SMAD3, SMAD2, SMAD4, MTOR, SNAI1, SNAI2, TWIST1, CDH5, ACTA2

Caption: Canonical transforming growth factor (TGF)-β and noncanonical pathways in endothelial to mesenchymal transition (EndMT). The canonical TGF-β pathway is triggered upon binding of TGF-β homodimers to a transmembrane heterodimeric TGF-β I/II receptor complex in the cell surface. The binding of TGF-β to the heterodimeric receptor complex leads to the phosphorylation-mediated activation of the TGF-β receptor I/II complex. The active TGF-β receptor I/II complex phosphorylates cytoplasmic Smad2 and Smad3 proteins resulting in their activation. Activated Smad2 and Smad3 form a complex with Smad4 that translocates to the nucleus. Inside the nucleus, the Smad2/Smad3/Smad4 complex interacts with Smad binding elements (SBE) of TGF-β-responsive genes including those encoding profibrotic extracellular matrix (ECM) macromolecules and transcription factors such as Snail1 and 2 and Twist and stimulates their transcription. Another intracellular Smad protein, the inhibitory Smad7, abrogates TGF-β-induced signaling cascades by inhibitory effects on the activated TGF-β receptors and is a potent negative regulator of TGF-β-induced gene expression responses. Noncanonical TGF-β pathways include the mitogen-activated protein kinase (MAPK) family of serine/threonine-specific protein kinases and numerous other kinases such as phosphatidylinositol 3-kinase (PI3K), RhoA, Rac, c-Abl, and protein kinase C (PKC)-δ. TGF-β can activate all three known MAPK pathways: extracellular signal-regulated kinase (ERK), p38 MAPK, and c-Jun NH2-terminal kinases (JNK). Signaling through these pathways mediates Smad2/3-independent TGF-β responses. These pathways result in either reduced transcription of endothelial-specific genes or increased the transcription of mesenchymal-specific genes effects mediated by EndMT-related transcription factors such as Snail1 and 2 and TWIST1.
Paper: Endothelial to Mesenchymal Transition: Role in Physiology and in the Pathogenesis of Human Diseases. Sonsoles Piera-Velazquez, et al. Physiol Rev. 2019 Apr 1;99(2):1281-1324. PMC6734087, F2
Pathway figure: Canonical transforming growth factor (TGF)B and noncanonical pathways in endothelial to mesenchymal transition (EndMT)
